D-alanine biosynthesis in Shigella flexneri

Class: Amino-acid biosynthesis

Sub-pathway: D-alanine from L-alanine
Step 1 of 1: Alanine racemase, biosynthetic, gene alr (SF4152), UniProt P0A6B5, EC 5.1.1.1
  L-alanine = D-alanine [RHEA:20249] PMID:11676496
  Cofactors: pyridoxal 5'-phosphate
  Function: Catalyzes the interconversion of L-alanine and D-alanine. Provides the D-alanine required for cell wall biosynthesis.
